GABRA4+GABRB3+GABRG2
Organism: Homo sapiens

Ligands in cell-cell communication lists:
1. GABA (made or released through SLC32A1+GAD1): listed by CellPhoneDB v5; Signaling by GABA; ligand-receptor
2. GABA (made or released through SLC32A1+GAD2): listed by CellPhoneDB v5; Signaling by GABA; ligand-receptor
3. GABA (made or released through SLC6A1+GAD1): listed by CellPhoneDB v5; Signaling by GABA; ligand-receptor
4. GABA (made or released through SLC6A1+GAD2): listed by CellPhoneDB v5; Signaling by GABA; ligand-receptor
5. GABA (made or released through SLC6A11+GAD1): listed by CellPhoneDB v5; Signaling by GABA; ligand-receptor
6. GABA (made or released through SLC6A11+GAD2): listed by CellPhoneDB v5; Signaling by GABA; ligand-receptor
7. GABA (made or released through SLC6A12+GAD1): listed by CellPhoneDB v5; Signaling by GABA; ligand-receptor
8. GABA (made or released through SLC6A12+GAD2): listed by CellPhoneDB v5; Signaling by GABA; ligand-receptor
9. GABA (made or released through SLC6A13+GAD1): listed by CellPhoneDB v5; Signaling by GABA; ligand-receptor
10. GABA (made or released through SLC6A13+GAD2): listed by CellPhoneDB v5; Signaling by GABA; ligand-receptor
11. GABA (made or released through SLC6A6+GAD1): listed by CellPhoneDB v5; Signaling by GABA; ligand-receptor
12. GABA (made or released through SLC6A6+GAD2): listed by CellPhoneDB v5; Signaling by GABA; ligand-receptor
13. GABA (made or released through SLC6A8+GAD1): listed by CellPhoneDB v5; Signaling by GABA; ligand-receptor
14. GABA (made or released through SLC6A8+GAD2): listed by CellPhoneDB v5; Signaling by GABA; ligand-receptor
15. GAD1+SLC32A1: listed by OmniPath ligrecextra; PMID 23038269, 34417930
16. GAD1+SLC6A1: listed by OmniPath ligrecextra; PMID 23038269, 34417930
17. GAD1+SLC6A11: listed by OmniPath ligrecextra; PMID 23038269, 34417930
18. GAD1+SLC6A12: listed by OmniPath ligrecextra; PMID 23038269, 34417930
19. GAD1+SLC6A13: listed by OmniPath ligrecextra; PMID 23038269, 34417930
20. GAD1+SLC6A6: listed by OmniPath ligrecextra; PMID 23038269, 34417930
21. GAD1+SLC6A8: listed by OmniPath ligrecextra; PMID 23038269, 34417930
22. GAD2+SLC32A1: listed by OmniPath ligrecextra; PMID 23038269, 34417930
23. GAD2+SLC6A1: listed by OmniPath ligrecextra; PMID 23038269, 34417930
24. GAD2+SLC6A11: listed by OmniPath ligrecextra; PMID 23038269, 34417930
25. GAD2+SLC6A12: listed by OmniPath ligrecextra; PMID 23038269, 34417930
26. GAD2+SLC6A13: listed by OmniPath ligrecextra; PMID 23038269, 34417930
27. GAD2+SLC6A6: listed by OmniPath ligrecextra; PMID 23038269, 34417930
28. GAD2+SLC6A8: listed by OmniPath ligrecextra; PMID 23038269, 34417930
29. SLC32A1+GAD1: listed by CellChatDB v2; GABA-A signalling; non-protein signaling; PMID 34417930, 23038269
30. SLC32A1+GAD2: listed by CellChatDB v2; GABA-A signalling; non-protein signaling; PMID 34417930, 23038269
31. SLC6A1+GAD1: listed by CellChatDB v2; GABA-A signalling; non-protein signaling; PMID 34417930, 23038269
32. SLC6A1+GAD2: listed by CellChatDB v2; GABA-A signalling; non-protein signaling; PMID 34417930, 23038269
33. SLC6A11+GAD1: listed by CellChatDB v2; GABA-A signalling; non-protein signaling; PMID 34417930, 23038269
34. SLC6A11+GAD2: listed by CellChatDB v2; GABA-A signalling; non-protein signaling; PMID 34417930, 23038269
35. SLC6A12+GAD1: listed by CellChatDB v2; GABA-A signalling; non-protein signaling; PMID 34417930, 23038269
36. SLC6A12+GAD2: listed by CellChatDB v2; GABA-A signalling; non-protein signaling; PMID 34417930, 23038269
37. SLC6A13+GAD1: listed by CellChatDB v2; GABA-A signalling; non-protein signaling; PMID 34417930, 23038269
38. SLC6A13+GAD2: listed by CellChatDB v2; GABA-A signalling; non-protein signaling; PMID 34417930, 23038269
39. SLC6A6+GAD1: listed by CellChatDB v2; GABA-A signalling; non-protein signaling; PMID 34417930, 23038269
40. SLC6A6+GAD2: listed by CellChatDB v2; GABA-A signalling; non-protein signaling; PMID 34417930, 23038269
41. SLC6A8+GAD1: listed by CellChatDB v2; GABA-A signalling; non-protein signaling; PMID 34417930, 23038269
42. SLC6A8+GAD2: listed by CellChatDB v2; GABA-A signalling; non-protein signaling; PMID 34417930, 23038269